Pathway figure: Autophagy as an emerging therapy target for ovarian carcinoma
Paper: Autophagy as an emerging therapy target for ovarian carcinoma. Lei Zhan, et al. Oncotarget. 2016 Dec 13;7(50):83476-83487. PMC5347782, Figure 2

Caption: A. Autophagy plays dual roles in ovarian carcinoma. The level of autophagy is down-regulated in ovarian carcinoma generally. In such context, autophagy plays an anti-tumor role in ovarian carcinoma; low level of autophagy contributes to ovarian carcinoma develpoment. The activation of AKT/mTOR signaling pathway and inhibition of p38 MAPK and JNK signaling pathways lead to low level of autophagy in ovarian carcinoma. Furthermore, activation of oncomiRs inhibit autophagy directly, inhibition of antitumor-miRs also lead to down-regulation of autophagy. In addition, the tumor suppressor genes mutation or deletion causes inhibition of autophagy in ovarian carcinoma, such as ARHI, p53, PTEN. B. In the context of ovarian carcinoma treatment with chemotherapy, autophagy is up-regulated and terminates in chemotherapy resistant. Chemotherapy together with inhibition of autophagy could inhibit chemotherapy resistant and be effective to treat ovarian carcinoma.
